Low-density lipoprotein receptor-related protein 5 (gene LRP5, UniProt O75197, HMDBP07786, locus 11q13.4); also called LRP-5

Organism: Homo sapiens
Location: Membrane; Single-pass type I membrane protein; Endoplasmic reticulum
General function: Involved in receptor activity
Specific function: Component of the Wnt-Fzd-LRP5-LRP6 complex that triggers beta-catenin signaling through inducing aggregation of receptor- ligand complexes into ribosome-sized signalsomes. Cell-surface coreceptor of Wnt/beta-catenin signaling, which plays a pivotal role in bone formation. The Wnt-induced Fzd/LRP6 coreceptor complex recruits DVL1 polymers to the plasma membrane which, in turn, recruits the AXIN1/GSK3B-complex to the cell surface promoting the formation of signalsomes and inhibiting AXIN1/GSK3- mediated phosphorylation and destruction of beta-catenin. Appears be required for postnatal control of vascular regression in the eye. Required for posterior patterning of the epiblast during gastrulation
Domains: Ldl_recept_a (PF00057), Ldl_recept_b (PF00058)

Associated metabolites
Calcium

Gene Ontology
Component: cell part; membrane

References
PMID 11448771, PMID 9714764, PMID 11401438, PMID 12509515, PMID 11336703, PMID 14731402, PMID 15778503, PMID 15908424, PMID 16513652, PMID 17488095, PMID 19746449, PMID 20393562, PMID 11719191, PMID 11741193, PMID 12015390, PMID 12579474, PMID 15024691, PMID 15077203, PMID 15346351, PMID 14727154, PMID 19177549